Text mining of the figure suggests these Homo sapiens genes: VEGFC, NOX3, NCF4, VEGFD, PGF, NOX1, NCF2, DUOX2, VEGFB, VEGFA, NOX5, DUOX1, NOX4, NCF1, CYBB, NFKB1, RAC1, TNF, RAP1A, CYBA

Caption: Diagram illustrating the hypothetical signaling pathway and feed-forward loop in inflammation- and oxidative stress–regulated choroidal endothelial cell (CEC) migration and choroidal neovascularization (CNV) formation. ROS, reactive oxygen species; TNF, tumor necrosis factor; VEGF, vascular endothelial growth factor.
Paper: Rap1 GTPase Inhibits Tumor Necrosis Factor-α–Induced Choroidal Endothelial Migration via NADPH Oxidase– and NF-κB–Dependent Activation of Rac1. Haibo Wang, et al. Am J Pathol. 2015 Dec;185(12):3316-3325. PMC4729241, Figure 7
Pathway figure: Diagram illustrating the hypothetical signaling pathway and feed-forward loop in inflammation- and oxidative stress–regulated choroidal endothelial cell (CEC) migration and choroidal neovascularization (CNV) formation
